SEC14L1P1 (Homo sapiens): relations recorded in Comparative Toxicogenomics Database

SEC14L1P1 is affected by aflatoxin B1 [PMID 27153756]; sunitinib [PMID 31533062]; valproic acid [PMID 29154799].